ALDOA (aldolase A, fructose-bisphosphate)
Signalling relations curated in SPIKE. Organism: Homo sapiens.

- Upstream: CASP1 inhibits (-) ALDOA by proteolytic processing [Shao 2007, PMID 17959595]
- Upstream: MIR122 inhibits (-) ALDOA. Luciferase activity assay [Tsai 2009, PMID 19296470]
- Upstream: HIF-1 activates (+) ALDOA by transcription regulation [Hirota 2002, PMID 14517667]
- Upstream: HIF1A/ARNT regulates (effect not stated) ALDOA by transcription regulation [Semenza 1996, PMID 8955077]
- Upstream: NFIA regulates (effect not stated) ALDOA by transcription regulation [Wasserman 1998, PMID 9571041]
- Downstream: ALDOA activates (+) Glycolysis by indirect [Boiteux 1981, PMID 6115423]
- Interacts with: H2AX (IP) [PMID 20000738]; XRN1 (Y2H) [PMID 15231747]; ATP6V0D1 (IP) [PMID 16713569]; YWHAZ [PMID 15161933]; HSP90AB1 (Y2H) [PMID 16263121, 17145710]